Molybdopterin biosynthesis in Bacillus cereus (strain 03BB102)

Class: Cofactor biosynthesis

Member: Cyclic pyranopterin monophosphate synthase, gene moaC (BCA_4846), UniProt C1EVZ1, EC 4.6.1.17
  (8S)-3',8-cyclo-7,8-dihydroguanosine 5'-triphosphate = cyclic pyranopterin phosphate + diphosphate [RHEA:49580]
  Function: Catalyzes the conversion of (8S)-3',8-cyclo-7,8-dihydroguanosine 5'-triphosphate to cyclic pyranopterin monophosphate (cPMP).
  Evidence for the pathway: by sequence model
